iJN746: Sulfur Metabolism
Organism: Pseudomonas putida KT2440
13 reactions and 12 genes.

1. Metanesulfonate reductase  NADPH2, EC 1.8.2.2
   Methanethiol + 3 H2O + 3 NADP+ ⇌ 4 H+ + Methanesulfonate + 3 NADPH  (cytosol)

2. FMNH2-dependent monooxygenase (methanesulfonate), EC 1.14.14.34, 1.14.14.5
   Reduced FMN + Methanesulfonate + O2 → Formaldehyde + FMN + H2O + H+ + Sulfite  (cytosol)
   Genes: ssuD

3. FMN reductase, EC 1.5.1.38, 1.5.1.39, 1.5.1.-
   FMN + H+ + NADPH → Reduced FMN + NADP+  (cytosol)
   Genes: ssuE

4. FMNH2-dependent monooxygenase, EC 1.14.14.5
   Reduced FMN + Isethionic acid + O2 → FMN + Glycolaldehyde + H2O + H+ + Sulfite  (cytosol)
   Genes: ssuD

5. Sulfite reductase (NADPH2), EC 1.8.1.2
   5 H+ + 3 NADPH + Sulfite → 3 H2O + Hydrogen sulfide + 3 NADP+  (cytosol)
   Genes: PP_0860 and cysI

6. FMNH2-dependent monooxygenase (ethanesulfonate)
   Ethanesulfonate + Reduced FMN + O2 → Acetaldehyde + FMN + H2O + H+ + Sulfite  (cytosol)
   Genes: ssuD

7. FMNH2 dependent monooxygenase  pentanesulfonate
   Reduced FMN + O2 + Pentanesulfonate → FMN + H2O + H+ + Pentanal + Sulfite  (cytosol)
   Genes: ssuD

8. FMNH2 dependent monooxygenase
   Reduced FMN + O2 + Taurine → Aminoacetaldehyde + FMN + H2O + H+ + Sulfite  (cytosol)
   Genes: ssuD

9. Sulfate transport via ABC system (periplasm), EC 3.6.3.25
   ATP [cytosol] + H2O [cytosol] + Sulfate [periplasm] → ADP [cytosol] + H+ [cytosol] + Phosphate [cytosol] + Sulfate [cytosol]
   Genes: cysP and cysA and cysT and cysW

10. Sulfate adenylyltransferase, EC 2.7.7.4
   ATP + H+ + Sulfate → Adenosine 5'-phosphosulfate + Diphosphate  (cytosol)
   Genes: cysD and cysNC

11. Adenosine 5'-phosphosulfate reductase;, EC 1.8.4.10
   Adenosine 5'-phosphosulfate + Reduced thioredoxin → AMP + 2 H+ + Sulfite + Oxidized thioredoxin  (cytosol)
   Genes: cysH

12. Taurine dioxygenase, EC 1.14.11.17
   2-Oxoglutarate + O2 + Taurine → Aminoacetaldehyde + CO2 + H+ + Sulfite + Succinate  (cytosol)
   Genes: tauD

13. Thiosulfate transport via ABC system (periplasm), EC 3.6.3.25
   ATP [cytosol] + H2O [cytosol] + Thiosulfate [periplasm] → ADP [cytosol] + H+ [cytosol] + Phosphate [cytosol] + Thiosulfate [cytosol]
   Genes: cysP and cysA and cysT and cysW